# PGAM1
Organism: Homo sapiens
Identifier: P18669
Protein name: Phosphoglycerate mutase 1

Regulation collected from pathway and interaction resources:
- FGFR1 (Fibroblast growth factor receptor 1) activates PGAM1 [REACH, SIGNOR, Sparser; PMID 30087897, 23653202]
- MYC (Myc proto-oncogene protein) activates PGAM1 [SPIKE; PMID 17093053]
- PAK1 (Serine/threonine-protein kinase PAK 1) inhibits PGAM1 [HPRD, PhosphoNetworks, PhosphoSite, SIGNOR, iPTMnet, phosphoELM; PMID 12189148]
- PKN1 (Serine/threonine-protein kinase N1) inhibits PGAM1 [SIGNOR, iPTMnet; PMID 12189148]
- SIRT2 (NAD-dependent protein deacetylase sirtuin-2) activates PGAM1 [SIGNOR; PMID 24786789]
- HIF1A (Hypoxia-inducible factor 1-alpha) induces transcription of PGAM1 [ARACNe-GTEx, DoRothEA-A, HTRIdb, KEGG, PAZAR, DoRothEA confidence A; PMID 19828020]
- Phosphorylation at His11 by NME1 [PhosphoSite]
- Phosphorylation at Ser23 by PAK1 [KEA, PhosphoNetworks, PhosphoSite, SIGNOR, phosphoELM; PMID 12189148]; PKN1 [SIGNOR; PMID 12189148]
- Deacetylation at Lys100 by SIRT2 [SIGNOR; PMID 24786789]
- Phosphorylation at Ser118 by PAK1 [HPRD, KEA, PhosphoNetworks, PhosphoSite, SIGNOR, phosphoELM; PMID 12189148]; PKN1 [SIGNOR; PMID 12189148]
- Binding partners, no direction known: APP [HINT, InnateDB, IntAct, SPIKE; PMID 16049941, 32814053, 17145710]; ARL4D [HPRD, SPIKE; PMID 16169070]; DCTN1 [HPRD, SPIKE; PMID 16169070]; MYC [KEGG]; PKP4 [HPRD, SPIKE; PMID 16169070]; SETD2 [KEGG]; XRCC6 [HPRD, SPIKE; PMID 16169070]

Intercellular roles and location: ecm, extracellular, intracellular
NetPath pathways: Epidermal growth factor receptor (EGFR); T Cell Receptor (TCR)